Ortholog: transcriptional activator Myb
KEGG ortholog K09420
Symbol: MYB, C-MYB

Pathways
PI3K-Akt signaling pathway (map04151)

Diseases
Salivary gland cancer (H01508)

Functional classification
KEGG Orthology (KO) > Brite Hierarchies > Protein families: genetic information processing > Transcription factors
Transcription factors > Eukaryotic type > Helix-turn-helix > Tryptophan clusters Myb, Myb-factors

Genes in model organisms
Homo sapiens (human): MYB
Mus musculus (house mouse): Myb
Drosophila melanogaster (fruit fly): Myb
Rattus norvegicus (rat): Myb
Danio rerio (zebrafish): myb

References
Beall EL et al. Role for a Drosophila Myb-containing protein complex in site-specific DNA replication. Nature 420:833-7 (2002) doi:10.1038/nature01228
